One subsystem of iCHOv1_DG44, a genome-scale metabolic model of Cricetulus griseus: 4 reactions and 5 genes.
The model file names no subsystems; reactions are grouped by the subsystem or pathway that their identifiers have in BiGG, VMH, KEGG or MetaCyc, so a group may be only a fragment of its pathway.

reaction | equation | compartment | EC | gene rule | PMID
D-Fructose 1-phosphate D-glyceraldehyde-3-phosphate-lyase | D-Xylulose 1-phosphate <=> Dihydroxyacetone phosphate + Glycolaldehyde | cytosol | 4.1.2.19 | Aldoa or Aldob or Aldoc | -
Glyoxylate oxidase | Glyoxylate + H2O + NAD+ => 2 H+ + NADH + Oxalate | cytosol | - | Ldha or Ldhb | -
Hydroxypyruvate reductase (NADH) | H+ + Hydroxypyruvate + NADH => (S)-Glycerate + NAD+ | cytosol | - | - | -
Hydroxypyruvate decarboxylase | H+ + Hydroxypyruvate => CO2 + Glycolaldehyde | cytosol | 4.1.1.40 | - | -

Genes: Aldoa, Aldob, Aldoc, Ldha, Ldhb

Subsystem: Glyoxylate and dicarboxylate metabolism